Organism: Homo sapiens

Regulation collected from pathway and interaction resources:
1. Binding partners, no direction known: EPHB2 [ELM, HINT; PMID 36805027]; EZH2 [HPRD, SPIKE; PMID 16169070]; NUDCD3 [HINT, IntAct; PMID 33961781, 25036637]; SELENOS [ELM, HINT; PMID 30526872, 22119785, 33961781]; STRN4 [HPRD, SPIKE; PMID 16169070]

Intercellular roles and location: intracellular

Target: KLHDC2
Identifier: Q9Y2U9
Protein name: Kelch domain-containing protein 2